HCC1954 Breast Cell Line Short-term ErbB Network (SBML model, repository sybila/biodivine-boolean-models)

Publication: PMID 24970389

Background Despite promising progress in targeted breast cancer therapy, drug resistance remains challenging. The monoclonal antibody drugs trastuzumab and pertuzumab as well as the small molecule inhibitor erlotinib were designed to prevent ErbB-2 and ErbB-1 receptor induced deregulated protein signalling, contributing to tumour progression. The oncogenic potential of ErbB receptors unfolds in case of overexpression or mutations. Dimerisation with other receptors allows to bypass pathway blockades. Our intention is to reconstruct the ErbB network to reveal resistance mechanisms. We used longitudinal proteomic data of ErbB receptors and downstream targets in the ErbB-2 amplified breast cancer cell lines BT474, SKBR3 and HCC1954 treated with erlotinib, trastuzumab or pertuzumab, alone or combined, up to 60 minutes and 30 hours, respectively. In a Boolean modelling approach, signalling networks were reconstructed based on these data in a cell line and time course specific manner, including prior literature knowledge. Finally, we simulated network response to inhibitor combinations to detect signalling nodes reflecting growth inhibition. Results The networks pointed to cell line specific activation patterns of the MAPK and PI3K pathway. In BT474, the PI3K signal route was favoured, while in SKBR3, novel edges highlighted MAPK signalling. In HCC1954, the inferred edges stimulated both pathways. For example, we uncovered feedback loops amplifying PI3K signalling, in line with the known trastuzumab resistance of this cell line. In the perturbation simulations on the short-term networks, we analysed ERK1/2, AKT and p70S6K. The results indicated a pathway specific drug response, driven by the type of growth factor stimulus. HCC1954 revealed an edgetic type of PIK3CA-mutation, contributing to trastuzumab inefficacy. Drug impact on the AKT and ERK1/2 signalling axes is mirrored by effects on RB and RPS6, relating to phenotypic events like cell growth or proliferation. Therefore, we additionally analysed RB and RPS6 in the long-term networks. Conclusions We derived protein interaction models for three breast cancer cell lines. Changes compared to the common reference network hint towards individual characteristics and potential drug resistance mechanisms. Simulation of perturbations were consistent with the experimental data, confirming our combined reverse and forward engineering approach as valuable for drug discovery and personalised medicine.

Compartments: extracellular; cytosol

Species
- EGF: symbol S_1; in extracellular; fixed. Epidermal growth factor UniProt ID: P01133 Gene Name: EGF Gene ID: 1950
- erlotinib: symbol S_3; in extracellular; fixed. Drug erlotinib
- HRG: symbol S_8; in extracellular; fixed
- pertuzumab: symbol S_11; in extracellular; fixed. Drug pertuzumab
- trastuzumab: symbol S_14; in extracellular; fixed. Drug trastuzumab
- AKT: symbol S_2; in cytosol; initial 0; levels 0-1. v-akt murine thymoma viral oncogene homolog 1 [Homo sap
- ERK1_2: symbol S_4; in cytosol; initial 0; levels 0-1. Mitogen-activated protein kinase 3 (ERK1) UniProt ID: P27361 Gene Name: MAPK1 Gene ID: 55
- mTOR: symbol S_5; in cytosol; initial 0; levels 0-1. Mammalian target of rapamycin UniProt ID: P42345 Gene Name: MTOR Gene ID: 2475
- PDK1: symbol S_6; in cytosol; initial 0; levels 0-1. PDK1 = pyruvate dehydrogenase kinase, isozyme 1 UniProt ID: O15530 Gene Name: PDK1
- ERBB2: symbol S_7; in cytosol; initial 0; levels 0-1. v-erb-b2 erythroblastic leukemia viral oncogene homolog 2, neuro/glioblastoma derived oncogene homolog (avian)
- PLCg: symbol S_9; in cytosol; initial 0; levels 0-1. PLCG1 = phospholipase C, gamma 1 UniProt ID: P19174
- PKCa: symbol S_10; in cytosol; initial 0; levels 0-1. Protein Kinase C, alpha UniProt ID: P17252
- ERBB1: symbol S_12; in cytosol; initial 0; levels 0-1. Epidermal growth factor receptor
- ERBB3: symbol S_13; in cytosol; initial 0; levels 0-1. v-erb-b2 erythroblastic leukemia viral oncogene homolog 3 (avian) Receptor tyrosine-protein kinase erbB-3
- p70S6K: symbol S_15; in cytosol; initial 0; levels 0-1. Ribosomal protein S6 kinase, 70kDa, polypeptide 1 UniProt ID: P23443
- MEK1_2: symbol S_16; in cytosol; initial 0; levels 0-1. MAP2K1 = mitogen-activated protein kinase kinase 1 UniProt ID: Q02750 Gene Name: MAP2K1 Gene ID: 5604 MAP2K2 = mitogen-activated protein kinase kinase 2

Logical rules
- AKT: level 1 if S_13 = 1 or S_6 = 1 or S_5 = 1 or S_2 = 1 or S_15 = 1; otherwise 0
   inputs: ERBB3 (activates), PDK1 (activates), AKT (activates), p70S6K (activates), mTOR (activates)
   AKT activates itself [1].  mTOR activates AKT [1, 6]. PDK1 activates AKT [1
- ERK1_2: level 1 if S_16 = 1 or S_4 = 1; otherwise 0
   inputs: MEK1_2 (activates), ERK1_2 (activates)
   ERK1_2 activates itself [1]. MEK1_2 activates ERK1_2 [1, 2].
- mTOR: level 1 if S_5 = 1 or S_2 = 1; otherwise 0
   inputs: AKT (activates), mTOR (activates)
   mTOR positively regulates itself [1]. AKT activates mtor [1, 2].
- PDK1: level 1 if S_6 = 1 or S_13 = 1 or S_12 = 1 or S_7 = 1; otherwise 0
   inputs: PDK1 (activates), ERBB3 (activates), ERBB1 (activates), ERBB2 (activates)
   PDK1 activates itself [1]. ERBB1 activates PDK1 [1, 2, 3, 4, 5]. ERBB2
- ERBB2: level 1 if S_7 = 1 and not (S_11 = 1 or S_14 = 1 or S_3 = 1) or S_12 = 1 and not (S_11 = 1 or S_14 = 1 or S_3 = 1) or S_6 = 1 and not (S_11 = 1 or S_14 = 1 or S_3 = 1); otherwise 0
   inputs: PDK1 (activates), trastuzumab (inhibits), pertuzumab (inhibits), erlotinib (inhibits), ERBB1 (activates), ERBB2 (activates)
   ERBB2 positively self-regulates [1]. ERBB1 activates ERBB2 [1]. PDK1 activa
- PLCg: level 1 if S_12 = 1 or S_7 = 1 or S_13 = 1 or S_9 = 1; otherwise 0
   inputs: ERBB3 (activates), PLCg (activates), ERBB1 (activates), ERBB2 (activates)
   PLCgamma activates itself [1]. ERBB1 activates PLCg [1, 2, 3]. ERBB2 activa
- PKCa: level 1 if S_14 = 1 or S_10 = 1 or S_9 = 1; otherwise 0
   inputs: PKCa (activates), trastuzumab (activates), PLCg (activates)
   PKCa activates itself [1]. Trastuzumab positively regulates PKCa [1]. PLCg activates PKCa [1, 2]
- ERBB1: level 1 if S_1 = 1 and not (S_3 = 1 or S_11 = 1) or S_12 = 1 and not (S_3 = 1 or S_11 = 1) or S_9 = 1 and not (S_3 = 1 or S_11 = 1); otherwise 0
   inputs: pertuzumab (inhibits), PLCg (activates), erlotinib (inhibits), ERBB1 (activates), EGF (activates)
   ERBB1 positively regulates itself [1]. EGF positively regulates ERBB1 [1, 2, 3, 4]. PLCg activates ERBB1 [1, 7].
- ERBB3: level 1 if S_13 = 1 and not (S_3 = 1 or S_11 = 1) or S_8 = 1 and not (S_3 = 1 or S_11 = 1) or S_4 = 1 and not (S_3 = 1 or S_11 = 1); otherwise 0
   inputs: ERBB3 (activates), pertuzumab (inhibits), erlotinib (inhibits), HRG (activates), ERK1_2 (activates)
   ERBB3 positvely self-regulates [1]. HRG activates ERBB3 [1, 4]. ERK1_2 positively regulates ERBB3 [1].
- p70S6K: level 1 if S_4 = 1 or S_3 = 1 or S_2 = 1 or S_5 = 1 or S_15 = 1; otherwise 0
   inputs: erlotinib (activates), AKT (activates), p70S6K (activates), mTOR (activates), ERK1_2 (activates)
   p70S6K activates itself [1]. AKT activates p70s6K [1, 2]. ERK1_2 activates
- MEK1_2: level 1 if S_6 = 1 or S_16 = 1 or S_13 = 1 or S_12 = 1 or S_7 = 1; otherwise 0
   inputs: PDK1 (activates), ERBB3 (activates), MEK1_2 (activates), ERBB1 (activates), ERBB2 (activates)
   MEK1_2 positively regulates itself [1].  ERBB1 activates MEK1_2 [1, 2, 3, 4].